5'-Phosphoribosyl-4-carboxy-5-aminoimidazole (cpd02893) in ModelSEED biochemistry

formula C9H12N3O9P, charge -2, mass 338.0; SMILES Nc1c(C(=O)[O-])[nH+]cn1[C@@H]1O[C@H](COP(=O)([O-])[O-])[C@@H](O)[C@H]1O; InChIKey XFVULMDJZXYMSG-ZIYNGMLESA-L

Synonyms: 1-(5'-Phosphoribosyl)-4-carboxy-5-aminoimidazole; 1-(5'-Phosphoribosyl)-5-amino-4-carboxyimidazole; 1-(5'-Phosphoribosyl)-5-amino-4-imidazolecarboxylate; 1-(5'-phosphoribosyl)-4-carboxy-5-aminoimidazole; 1-(5'-phosphoribosyl)-5-amino-4-imidazole carboxylate; 1-(5-Phospho-D-ribosyl)-5-amino-4-imidazolecarboxylate; 1-(5-phosphoribosyl)-4-carboxy-5-aminoimidazole; 1-(5-phosphoribosyl)-5-amino-4-imidazolecarboxylate

KEGG C04751; MetaCyc PHOSPHORIBOSYL-CARBOXY-AMINOIMIDAZOLE; ChEBI 77657; BiGG 5aizc

Formed in:
- ATP + H2CO3 + AIR <=> ADP + Phosphate + H+ + 5'-Phosphoribosyl-4-carboxy-5-aminoimidazole (rxn05229)
- H2O + ATP + CO2 + AIR <=> ADP + Phosphate + 2 H+ + 5'-Phosphoribosyl-4-carboxy-5-aminoimidazole (rxn10053)
- H2O + ATP + CO2 + Chloroplastice 5-Aminoimidazole Ribonucleotide <=> ADP + Phosphate + 5'-Phosphoribosyl-4-carboxy-5-aminoimidazole (rxn34057)
Consumed in:
- H+ + 5'-Phosphoribosyl-4-carboxy-5-aminoimidazole <=> CO2 + AIR (rxn02938, EC 4.1.1.21)
- ATP + L-Aspartate + 5'-Phosphoribosyl-4-carboxy-5-aminoimidazole => ADP + Phosphate + 2 H+ + SAICAR (rxn03147, EC 6.3.2.6)
- 5'-Phosphoribosyl-4-carboxy-5-aminoimidazole => H+ + 5-phosphoribosyl-5-carboxyaminoimidazole (rxn05115, EC 5.4.99.18)
- 5'-Phosphoribosyl-4-carboxy-5-aminoimidazole => H+ + 5-carboxyamino-1-(5-phospho-D-ribosyl)imidazole (rxn18988, EC 5.4.99.18)
- ATP + 5'-Phosphoribosyl-4-carboxy-5-aminoimidazole + Aspartate => ADP + Phosphate + 2 H+ + SAICAR (rxn34058, EC 6.3.2.6)